DUOXA1 (Homo sapiens): relations recorded in Comparative Toxicogenomics Database
Gene-to-gene relations here were derived automatically, often by joining two papers through a shared chemical. They need not mean that one gene acts on the other.

DUOXA1 is affected by BKM120 [PMID 36139627]; CGP 52608 [PMID 28238834]; Lactic Acid [PMID 30851411]; Resveratrol [PMID 23557933]; aflatoxin B1 [PMID 21641981, 27153756]; diazinon [PMID 22964155]; dipotassium bis[mu-tartrato(4-)]diantimonate(2-) trihydrate [PMID 29031483]; nickel atom [PMID 25583101]; paraquat [PMID 34097952]; phenobarbital [PMID 19084549, 19482888]; sodium arsenite [PMID 29031483]; sotorasib [PMID 36139627]; trametinib [PMID 36139627]; valproic acid [PMID 29154799].
DUOXA1 is in a complex with RORA.